A compound

[Properties]
* Formula: C24H27NO8
* Exact mass: 457.1737
* Mol weight: 457.47

[Reactions]
* Dihydrokalafungin <=> this compound (R06698)

[Pathways]
* Biosynthesis of type II polyketide products (map01057)

[Classification]
* Lipids > PK  Polyketides > PK13 Aromatic polyketides > PK1303 Benzoisochromanquinones
* Secondary metabolites in pathway maps [br08011.html] > Biosynthetic pathways and modules of secondary metabolites

Name of this compound: Medermycin
KEGG compound C12437

[Cross-references]
* CAS: 60227-09-0
* PubChem: 582827
* ChEBI: 224257 31808
* KNApSAcK: C00018096
* J-GLOBAL: J139.431B
